A KEGG ortholog group

Reactions catalysed
UDP-N-acetyl-D-glucosamine + Thomsen-Friedenreich antigen <=> UDP + G00025 (R05912)

Pathways
Mucin type O-glycan biosynthesis (map00512)
Metabolic pathways (map01100)

Modules
O-glycan biosynthesis, mucin type core (M00056)

Functional classification
KEGG Orthology (KO) > Brite Hierarchies > Protein families: metabolism > Glycosyltransferases
Glycosyltransferases > Glycan extension > O-Glycan
Glycosyltransferase reactions [br08203.html] > N-Acetylglucosaminyltransferase reactions

Name of this ortholog: beta-1,6-N-acetylglucosaminyltransferase 4
KEGG ortholog K09663
Symbol: GCNT4
EC: 2.4.1.-

Genes in model organisms
Homo sapiens (human): GCNT4
Mus musculus (house mouse): Gcnt4
Rattus norvegicus (rat): Gcnt4
Danio rerio (zebrafish): gcnt4a

Cross-references
CAZy: GT14

References
Schwientek T et al. Control of O-glycan branch formation. Molecular cloning and characterization of a novel thymus-associated core 2 beta1, 6-n-acetylglucosaminyltransferase. J Biol Chem 275:11106-13 (2000) doi:10.1074/jbc.275.15.11106
